clothianidin
Apis mellifera, Comparative Toxicogenomics Database, MeSH C480342

Effects on cell and tissue processes:
- [clothianidin co-treated with acephate] results in increased glutathione derivative biosynthetic process, in Intestines (PMID 29563044)
- [[clothianidin co-treated with acephate] results in increased glutathione derivative biosynthetic process] which results in increased glutathionylation of Dinitrochlorobenzene, in Intestines (PMID 29563044)
- clothianidin results in increased glutathione derivative biosynthetic process, in Intestines (PMID 29563044)
- [clothianidin results in increased glutathione derivative biosynthetic process] which results in increased glutathionylation of Dinitrochlorobenzene, in Intestines (PMID 29563044)
- clothianidin results in increased glutathione transferase activity, in Intestines (PMID 29889221)
- [clothianidin co-treated with acephate] results in increased negative regulation of hydrolase activity, in Intestines (PMID 29563044)
- [[clothianidin co-treated with acephate] results in increased negative regulation of hydrolase activity] which results in decreased hydrolysis of alpha-naphthyl acetate, in Intestines (PMID 29563044)
- [clothianidin results in increased positive regulation of oxidoreductase activity] which results in increased oxidoreductase activity, acting on paired donors, with incorporation or reduction of molecular oxygen, reduced flavin or flavoprotein as one donor, and incorporation of one atom of oxygen, in Intestines (PMID 29889221)
- clothianidin results in increased positive regulation of oxidoreductase activity, in Intestines (PMID 29889221)
- clothianidin results in increased positive regulation of transferase activity, in Intestines (PMID 29889221)
